MNXR154707: Transport of ArgAlaPhe, Extracellular

Reaction: PMF [side 1] + Arginyl-Alanine-Phenylalanine [side 1] = PMF [side 2] + Arginyl-Alanine-Phenylalanine [side 2]
Mass and charge balanced. Transport between compartments.

The same reaction in each source database:
- BiGG ARGALAPHEt (Transport of ArgAlaPhe, Extracellular): H+ [cytosol] + Arginyl-Alanine-Phenylalanine [cytosol] = H+ [extracellular] + Arginyl-Alanine-Phenylalanine [extracellular]
- VMH ARGALAPHEt: h [extracellular] + Arginyl-Alanine-Phenylalanine [extracellular] => h [cytosol] + Arginyl-Alanine-Phenylalanine [cytosol]
